Relations of Homo sapiens MYCN in PhosphoSitePlus, through Pathway Commons

MYCN has its phosphorylation controlled by CSNK2A1 [PMID 1425701]; GSK3B [PMID 15302935, 19111882, 20363803, 20393185, 21406692, 21659604 and 17 more]; MAPK1 [PMID 15302935, 18220336, 19111882, 20068231, 21406692, 21659604 and 17 more]; MAPK3 [PMID 15302935, 18220336, 19111882, 20068231, 21406692, 21659604 and 17 more]; MTOR [PMID 15302935, 18220336, 19111882, 20068231, 21406692, 21659604 and 17 more].